EPC2: innate immunity interactions
Curated in InnateDB. Organism: Homo sapiens.

- KAT5 physically interacts with EPC2 (physical interaction). tandem affinity purification, epithelial cell, cervical cancer cell line, PMID 14966270